Reaction: S-adenosyl-L-homocysteine + isopimpinellin = S-adenosyl-L-methionine + 5-hydroxyxanthotoxin
Mass and charge balanced.
Compounds:
- S-adenosyl-L-homocysteine (MNXM1102167; chebi:57856), C14H20N6O5S, charge 0, SMILES NC1=NC=NC2=C1N=CN2[C@@H]1O[C@H](CSCC[C@H]([NH3+])C(=O)[O-])[C@@H](O)[C@H]1O
- isopimpinellin (MNXM5796; chebi:28853), C13H10O5, charge 0, SMILES COC1=C2C=COC2=C(OC)C2=C1C=CC(=O)O2
- S-adenosyl-L-methionine (MNXM1363767; chebi:59789), C15H23N6O5S, charge 1, SMILES C[S+](CC[C@H]([NH3+])C(=O)[O-])C[C@H]1O[C@@H](N2C=NC3=C2N=CN=C3N)[C@H](O)[C@@H]1O
- 5-hydroxyxanthotoxin (MNXM5557; chebi:78326), C12H7O5, charge -1, SMILES COC1=C2OC(=O)C=CC2=C([O-])C2=C1OC=C2

The same reaction in each source database:
- KEGG: S-Adenosyl-L-methionine + 5-Hydroxyxanthotoxin <=> S-Adenosyl-L-homocysteine + Isopimpinellin
- MetaCyc: S-adenosyl-L-methionine + 5-hydroxyxanthotoxin => S-adenosyl-L-homocysteine + isopimpinellin + H+
- Rhea: 5-hydroxyxanthotoxin + S-adenosyl-L-methionine = isopimpinellin + S-adenosyl-L-homocysteine
- ModelSEED: S-Adenosyl-L-methionine + 5-Hydroxyxanthotoxin = S-Adenosyl-homocysteine + Isopimpinellin

Names: S-adenosyl-L-methionine:5-hydroxyfuranocoumarin O-methyltransferase; S-Adenosyl-L-methionine:5-hydroxyfuranocoumarin O-methyltransferase; R08538; 5-hydroxyfuranocoumarin 5-O-methyltransferase
EC numbers: 2.1.1.69 (5-hydroxyfuranocoumarin 5-O-methyltransferase)
Source identifiers: KEGG R08538, MetaCyc RXN-14041, Rhea 24894, ModelSEED rxn12179
MetaNetX MNXR112079
